Curated chemical-gene interactions, Comparative Toxicogenomics Database
Organism: Homo sapiens

Interactions in context:
- the compound inhibits the reaction [Tetradecanoylphorbol Acetate results in increased expression of PTGS2 protein] (PMID 16552572)

Effects on cell and tissue processes:
- the compound inhibits the reaction [Tetradecanoylphorbol Acetate results in increased prostaglandin biosynthetic process], in Colon, Epithelial Cells, Cell Line, Transformed (PMID 16552572)
- the compound results in decreased prostaglandin biosynthetic process, in Colon, Cell Line, Tumor (PMID 16552572)

Compound: tricin (MeSH C017769)
